dpr21
Organism: Drosophila melanogaster

Ligands in cell-cell communication lists:
- DIP-beta: listed by FlyPhoneDB2; other; high rank; annotation